Source: MetaCyc pathway diagram

Processes:
1. (2E,6E)-farnesyl diphosphate => diphosphate + (+)-δ-selinene
   catalysed by: Dss; δ-selinene synthase
2. (2E,6E)-farnesyl diphosphate => diphosphate + (E)-α-bisabolene
   catalysed by: (E)-α-bisabolene synthase; γ-humulene synthase
3. geranyl diphosphate => β-myrcene + diphosphate
   catalysed by: (4S)-limonene synthase; myrcene synthase; pinene synthase; γ-humulene synthase; geranyl diphosphate synthase / myrcene synthase; monoterpene synthase 2; δ-selinene synthase; 3-carene synthase; R-linalool synthase; 1,8-cineole synthase
4. (2E,6E)-farnesyl diphosphate => diphosphate + α-longipinene
   catalysed by: longifolene synthase; γ-humulene synthase
5. geranyl diphosphate => diphosphate + tricyclene
   catalysed by: myrcene synthase
6. geranyl diphosphate => diphosphate + (+)-3-carene
   catalysed by: R-linalool synthase; 3-carene synthase
7. geranyl diphosphate => diphosphate + (-)-β-phellandrene
   catalysed by: (4S)-limonene synthase; 3-carene synthase; β-phellandrene synthase; monoterpene synthase 2; pinene synthase
8. (2E,6E)-farnesyl diphosphate => (-)-β-caryophyllene + diphosphate
   catalysed by: Bcp; (E)-beta-caryophyllene synthase; alpha-humulene synthase; beta-caryophyllene synthase; δ-selinene synthase; (-)-β-caryophyllene synthase; (E)-beta-caryophyllene/beta-elemene synthase; caryophyllene synthase / α-humulene synthase
9. geranyl diphosphate => diphosphate + (-)-β-pinene
   catalysed by: β-phellandrene synthase; 1,8-cineole synthase; (4S)-limonene synthase; terpinolene synthase; pinene synthase
10. geranyl diphosphate => (4S)-limonene + diphosphate
   catalysed by: 3-carene synthase; γ-humulene synthase; 1,8-cineole synthase; monoterpene synthase; β-phellandrene synthase; (4S)-limonene synthase; camphene synthase; terpinolene synthase; δ-selinene synthase; myrcene synthase; pinene synthase
11. geranyl diphosphate => (-)-α-pinene + diphosphate
   catalysed by: monoterpene synthase; pinene synthase; 1,8-cineole synthase; (4S)-limonene synthase; terpinolene synthase; 3-carene synthase; camphene synthase; β-phellandrene synthase
12. (2E,6E)-farnesyl diphosphate => diphosphate + γ-humulene
   catalysed by: γ-humulene synthase
13. (2E,6E)-farnesyl diphosphate => diphosphate + longifolene
   catalysed by: longifolene synthase; γ-humulene synthase
14. geranyl diphosphate => diphosphate + (-)-camphene
   catalysed by: camphene synthase

Pathway name: superpathway of oleoresin turpentine biosynthesis

Identifier: PWY-5424
